Nateglinide Drug Metabolism Action Pathway (PW144842)

Organism: Homo sapiens
Category: Drug Action

Compounds and other labels in the diagram:
Nateglinide